A compound

Properties:
  Formula: C16H16O6
  Exact mass: 304.0947
  Mol weight: 304.29

Reactions:
  Octaketide bicyclic intermediate + NADPH + H+ <=> this compound + NADP+ (R09306, EC 1.1.1.-)
  this compound <=> (S)-Hemiketal (R09307)

Pathways:
  Biosynthesis of type II polyketide products (map01057)
  Metabolic pathways (map01100)
  Biosynthesis of secondary metabolites (map01110)

Modules:
  Dihydrokalafungin biosynthesis, octaketide => dihydrokalafungin (M00779)

The compound described above: (S)-Chiral alcohol
KEGG compound C18354

Cross-references:
  PubChem: 124489028
  ChEBI: 81700
